Pathway figure: Linear and cyclic ornithine synthesis pathways linked to the arginine metabolic pathway in plants
Paper: Biological Roles of Ornithine Aminotransferase (OAT) in Plant Stress Tolerance: Present Progress and Future Perspectives. Alia Anwar, et al. Int J Mol Sci. 2018 Nov;19(11):3681. PMC6274847, F3

Caption: Linear and cyclic ornithine synthesis pathways linked to the arginine metabolic pathway in plants. Arg biosynthesis is divided into two parts and nine discrete steps. In the first part of the pathway, Orn is synthesized from glutamate (Glu), and in the second part, Arg is synthesized from Orn. The first four steps are distinct from the Orn pathway, while the fifth and sixth steps, known as the cyclic and linear pathways, respectively, are also included in the Orn pathway but take different routes. The last three steps (second part) are known as the Arg pathway, which is illustrated in . NGS2: N-acetylglutamine synthase; NAGK: N-acetyl glutamate kinase; NAGPR: N-acetylglutamate-5-phosphate reductase; NAOAT: N-acetylornithine aminotransferase; NAOGAcT: N-acetylornithine-glutamate acetyltransferase; NAGK/PII (a plastid localized protein) double-headed arrow: regulatory interaction between the NAGK and PII proteins; NAOD: N-acetylornithine deacetylase.
